MNXR201002: reaction in the MetaNetX namespace

Reaction: adenosine 3',5'-bisphosphate + 3-O-{6-O-sulfo-N-acetyl-beta-D-glucosaminyl-(1->3)-beta-D-galactosyl-(1->3)-N-acetyl-alpha-D-galactosaminyl}-L-threonyl-[protein] = 3'-phosphoadenylyl sulfate + 3-O-{N-acetyl-beta-D-glucosaminyl-(1->3)-beta-D-galactosyl-(1->3)-N-acetyl-alpha-D-galactosaminyl}-L-threonyl-[protein]
Not balanced or not checked.
Compounds:
- adenosine 3',5'-bisphosphate (MNXM1103458; chebi:58343), C10H11N5O10P2, charge -4, SMILES NC1=NC=NC2=C1N=CN2[C@@H]1O[C@H](COP(=O)([O-])[O-])[C@@H](OP(=O)([O-])[O-])[C@H]1O
- 3-O-{6-O-sulfo-N-acetyl-beta-D-glucosaminyl-(1->3)-beta-D-galactosyl-(1->3)-N-acetyl-alpha-D-galactosaminyl}-L-threonyl-[protein] (MNXM1563248; rheaG:17368)
- 3'-phosphoadenylyl sulfate (MNXM1104555; chebi:58339), C10H11N5O13P2S, charge -4, SMILES NC1=NC=NC2=C1N=CN2[C@@H]1O[C@H](COP(=O)([O-])OS(=O)(=O)[O-])[C@@H](OP(=O)([O-])[O-])[C@H]1O
- 3-O-{N-acetyl-beta-D-glucosaminyl-(1->3)-beta-D-galactosyl-(1->3)-N-acetyl-alpha-D-galactosaminyl}-L-threonyl-[protein] (MNXM1563249; rheaG:17369)

The same reaction in each source database:
- Rhea 67856: 3-O-{N-acetyl-beta-D-glucosaminyl-(1->3)-beta-D-galactosyl-(1->3)-N-acetyl-alpha-D-galactosaminyl}-L-threonyl-[protein] + 3'-phosphoadenylyl sulfate = 3-O-{6-O-sulfo-N-acetyl-beta-D-glucosaminyl-(1->3)-beta-D-galactosyl-(1->3)-N-acetyl-alpha-D-galactosaminyl}-L-threonyl-[protein] + adenosine 3',5'-bisphosphate + H(+)
